Ortholog: non-haem Fe2+, alpha-ketoglutarate-dependent halogenase
KEGG ortholog K15650
Symbol: cmaB
